# uncharacterized protein
KEGG ortholog K07079

[Functional classification]
  KEGG Orthology (KO) > Not Included in Pathway or Brite > Poorly characterized > Function unknown

[Genes in model organisms]
  Synechocystis sp. PCC 6803: sll0867, slr1520

[Cross-references]
  COG: COG1453
